CBSS-316057.3.peg.563

Functional roles, each with the reactions it catalyses.

Heme O synthase, protoheme IX farnesyltransferase (EC 2.5.1.-) COX10-CtaB
  rxn08707: H2O + Heme + Farnesyldiphosphate <=> PPi + hemeO

Class: Clustering-based subsystems